prochaxamycin (cpd45747) in ModelSEED biochemistry

formula C34H45NO10, charge 0, mass 627.73; SMILES C/C1=C\[C@H](C)[C@H](O)[C@@H](C)[C@@H](O)[C@H](C)[C@H](O)[C@H](C)[C@@H](O)[C@@H](C)/C=C/C=C\C(=O)NC2=CC(=O)C3=C(C2=O)C(O)C(C)C(O)=C3C1=O; InChIKey YZDQREAOSSBUIO-YFFNHZJVSA-N

MetaCyc CPD-21908

Formed in:
- H+ + an undecaketide-[chaxamycin-PKS] <=> Polyketide-ACP-Proteins + prochaxamycin (rxn57999)
Consumed in:
- prochaxamycin => H2O + H+ + 3-demethylchaxamycin B (rxn58606)
- Acceptor + prochaxamycin <=> Donor-H2 + 3-demethylchaxamycin A (rxn60694)